MNXR153976: Hydroxylation of 3-nonaaprenyl-4-hydroxybenzoate (NADH)

Reaction: 3-Nonaprenyl-4,5-dihydroxybenzoate + NAD(+) + H2O = 3-Nonaprenyl-4-hydroxybenzoate + NADH + O2
Not balanced or not checked.
Compounds:
- 3-Nonaprenyl-4,5-dihydroxybenzoate (MNXM1091858; biggM:3npdhb)
- NAD(+) (MNXM8; chebi:57540), C21H26N7O14P2, charge -1, SMILES NC(=O)C1=CC=C[N+]([C@@H]2O[C@H](COP(=O)([O-])OP(=O)([O-])OC[C@H]3O[C@@H](N4C=NC5=C4N=CN=C5N)[C@H](O)[C@@H]3O)[C@@H](O)[C@H]2O)=C1
- H2O (WATER; mnx:WATER), H2O, charge 0, SMILES [H]O[H]
- 3-Nonaprenyl-4-hydroxybenzoate (MNXM1091859; biggM:3nphb)
- NADH (MNXM10; chebi:57945), C21H27N7O14P2, charge -2, SMILES NC(=O)C1=CN([C@@H]2O[C@H](COP(=O)([O-])OP(=O)([O-])OC[C@H]3O[C@@H](N4C=NC5=C4N=CN=C5N)[C@H](O)[C@@H]3O)[C@@H](O)[C@H]2O)C=CC1
- O2 (MNXM735438; chebi:15379), O2, charge 0, SMILES O=O

The same reaction in each source database:
- BiGG 3NPHBH1_m (Hydroxylation of 3-nonaaprenyl-4-hydroxybenzoate (NADH)): H2O H2O + Nicotinamide adenine dinucleotide + 3-Nonaprenyl-4,5-dihydroxybenzoate = H+ + Nicotinamide adenine dinucleotide - reduced + O2 O2 + 3-Nonaprenyl-4-hydroxybenzoate
